PFKL (phosphofructokinase, liver)
Signalling relations curated in SPIKE. Organism: Homo sapiens.

- Upstream: HIF-1 activates (+) PFKL by transcription regulation [Hirota 2002, PMID 14517667]
- Interacts with: COPS6 (IP) [PMID 16169070, 16713569]; PRPF40A (IP) [PMID 15231748, 16713569]; TLN1 (IP) [PMID 16713569]; RELB (IP) [PMID 14743216]; ATN1 (IP) [PMID 16713569]; HLA-B (Y2H) [PMID 17145710]; MAP3K3 (IP) [PMID 14743216]; TAB2 (IP) [PMID 14743216]; KRTAP4-12 (IP) [PMID 16189514, 16713569]; PFKM (Y2H) [PMID 17145710]; NFKB2 (IP) [PMID 14743216]; IKBKE (IP) [PMID 14743216]; TRAF2 (IP) [PMID 14743216]; TNFRSF1A (IP) [PMID 14743216]